Organism: Prochlorococcus marinus (strain MIT 9215)

Member: Magnesium-protoporphyrin IX monomethyl ester [oxidative] cyclase, gene acsF (P9215_10571), UniProt A8G4Z1, EC 1.14.13.81
  Mg-protoporphyrin IX 13-monomethyl ester + 3 NADPH + 3 O2 + 2 H(+) = 3,8-divinyl protochlorophyllide a + 3 NADP(+) + 5 H2O [RHEA:33235]
  Cofactors: Fe cation
  Function: Catalyzes the formation of the isocyclic ring in chlorophyll biosynthesis. Mediates the cyclase reaction, which results in the formation of divinylprotochlorophyllide (Pchlide) characteristic of all chlorophylls from magnesium-protoporphyrin IX 13-monomethyl ester (MgPMME).
  Evidence for the pathway: by sequence model
Member: Light-independent protochlorophyllide reductase subunit B, gene chlB (P9215_06251), UniProt A8G3Q9, EC 1.3.7.7
  chlorophyllide a + oxidized 2[4Fe-4S]-[ferredoxin] + 2 ADP + 2 phosphate = protochlorophyllide a + reduced 2[4Fe-4S]-[ferredoxin] + 2 ATP + 2 H2O [RHEA:28202]
  Cofactors: [4Fe-4S] cluster
  Function: Component of the dark-operative protochlorophyllide reductase (DPOR) that uses Mg-ATP and reduced ferredoxin to reduce ring D of protochlorophyllide (Pchlide) to form chlorophyllide a (Chlide). This reaction is light-independent. The NB-protein (ChlN-ChlB) is the catalytic component of the complex.
  Evidence for the pathway: by sequence model
Member: Light-independent protochlorophyllide reductase iron-sulfur ATP-binding protein, gene chlL (P9215_06241), UniProt A8G3Q8, EC 1.3.7.7
  chlorophyllide a + oxidized 2[4Fe-4S]-[ferredoxin] + 2 ADP + 2 phosphate = protochlorophyllide a + reduced 2[4Fe-4S]-[ferredoxin] + 2 ATP + 2 H2O [RHEA:28202]
  Cofactors: [4Fe-4S] cluster
  Function: Component of the dark-operative protochlorophyllide reductase (DPOR) that uses Mg-ATP and reduced ferredoxin to reduce ring D of protochlorophyllide (Pchlide) to form chlorophyllide a (Chlide). This reaction is light-independent. The L component serves as a unique electron donor to the NB-component of the complex, and binds Mg-ATP.
  Evidence for the pathway: by sequence model
Member: Light-independent protochlorophyllide reductase subunit N, gene chlN (P9215_06261), UniProt A8G3R0, EC 1.3.7.7
  chlorophyllide a + oxidized 2[4Fe-4S]-[ferredoxin] + 2 ADP + 2 phosphate = protochlorophyllide a + reduced 2[4Fe-4S]-[ferredoxin] + 2 ATP + 2 H2O [RHEA:28202]
  Cofactors: [4Fe-4S] cluster
  Evidence for the pathway: by sequence model

Pathway: chlorophyll biosynthesis (light-independent) (porphyrin-containing compound metabolism) in Prochlorococcus marinus (strain MIT 9215).
